Pathway figure: MiRNA targeted upregulated genes of Rho GTPase signaling
Paper: Effects of statin on circulating microRNAome and predicted function regulatory network in patients with unstable angina. Jingjin Li, et al. BMC Med Genomics. 2015;8:12. PMC4364658, F6
Automatic matches of the figure's words to Homo sapiens gene names (unchecked): RHOA, ARHGEF11, RHOB, ABR, AKAP3, ARHGEF12, RHOF, ARHGEF9, ARHGEF4, ARHGAP30, TSN, RHO, FGD3, CHN2, ARHGEF18, ARHGAP9, TIAM2, RHOJ, ARHGEF7, FGD2, SRGAP3, ARHGAP5, DEPDC1, PLEKHG5, RHOBTB1, ARHGAP29, KALRN, RHOU, MCF2

Caption: MiRNA targeted upregulated genes of Rho GTPase signaling. MiRNA target was predicted by targetscan, Miranda and DIANAmT. The ruptured plaque microarray data were analyzed by SAM, and significantly differentially expressed genes were input into DAVID to select the hemostasis related gene. The miRNA targets and Rho GTPase related genes were integrated. A: the network of whole blood miRNAs target genes. B: the network of plasma miRNAs target genes. The names of genes were official gene symbols. MicroRNAs with red border line are the miRNAs presents in the former network target the Rho GTPase pathway. The green node represents activation of Rho GTPase GDP by GEFS. The brown node represents activation of stream effector by Rho GTPase GTP. The blue node represents inactivation of Rho GTPase GTP by GAPs through hydrolysis. The purple node represents inactivation of Rho GTpase GDP by GDIs.
